Organisms with evidence: Fusarium fujikuroi, Fusarium incarnatum, Homo sapiens
Source: MetaCyc
The source copy stores no step order; order and directions below are inferred from shared metabolites.

Steps:
1. acetyl-CoA + 3 malonyl-CoA => 2-oxooctanoate
   no enzyme is linked to this step in the database
2. 2-oxooctanoate => L-2-amino-8-hydroxyoctanoate
   no enzyme is linked to this step in the database
3. L-2-amino-8-hydroxyoctanoate + oxygen => L-2-aminooctanedioate + H2O + H+
   enzyme: L-2-amino-8-hydroxyoctanoate monooxygenase [Gibberella fujikuroi], encoded by APF9 (FFUJ_00005)
4. L-lysine => 1-piperideine 6-carboxylate
   no enzyme is linked to this step in the database
5. 1-piperideine 6-carboxylate + NADPH + 2 H+ => L-pipecolate + NADP+ (EC 1.5.1.-)
   enzyme: 1-piperideine 6-carboxylate reductase [Fusarium incarnatum], encoded by APS3 (D2IKN6)
   enzyme: tetrahydropiperidine-2-carboxylate reductase [Homo sapiens], encoded by PYCR1 (P32322); inhibited by NADP+ (competitive)
   enzyme: L-piperideine 6-carboxylate reductase [Gibberella fujikuroi], encoded by APF3 (FFUJ_00013)
6. an apicidin F-[acp] => apicidin F + a soluble [acyl-carrier protein] (EC 6.3.2.-)
   enzyme: apicidin F synthetase [Gibberella fujikuroi], encoded by APF1 (FFUJ_00003)
   follows step 10
7. L-pipecolate + a soluble [acyl-carrier protein] + ATP => a D-pipecolyl-[acp] + AMP + diphosphate (EC 6.3.2.-)
   enzyme: apicidin synthetase [Fusarium incarnatum], encoded by APS1 (D2IKP5)
   enzyme: apicidin synthetase [Gibberella fujikuroi], encoded by APF1 (FFUJ_00003)
   follows step 5
8. L-tryptophan + oxygen + NADPH + H+ => 9-N-hydroxy-L-tryptophan + NADP+ + H2O (EC 1.14.13.-)
   no enzyme is linked to this step in the database
9. S-adenosyl-L-methionine + 9-N-hydroxy-L-tryptophan => 9-N-methoxy-tryptophan + S-adenosyl-L-homocysteine + H+ (EC 2.1.1.-)
   enzyme: N-hydroxytryptophan O-methyltransferase [Fusarium incarnatum], encoded by APS6 (D2IKN9)
   enzyme: N-hydroxy-L-tryptophan O-methyltransferase [Gibberella fujikuroi], encoded by APF6 (FFUJ_00008)
10. a D-pipecolyl-[acp] + L-2-aminooctanedioate + 9-N-methoxy-tryptophan + L-phenylalanine + 3 ATP => an apicidin F-[acp] + 3 AMP + 3 diphosphate + 4 H+ (EC 6.3.2.-)
   enzyme: apicidin F synthetase [Gibberella fujikuroi], encoded by APF1 (FFUJ_00003)
   follows step 3, 7

Genes (8): APF9, APS3, PYCR1, APF3, APF1, APS1, APS6, APF6

This is the pathway apicidin F biosynthesis

Identifier: PWY-7668
Pathway class: Cyclopeptide Biosynthesis
Expected taxonomic range: Fungi
